A drug

Properties:
* Formula: C4H5NS
* Exact mass: 99.0143
* Mol weight: 99.16

Efficacy:
* Repellent

Targets:
* transient receptor potential channel A1

Pathways of the targets:
* Inflammatory mediator regulation of TRP channels (ko04750)

The drug described above: Allyl isothiocyanate (USP)
KEGG drug D02818

Comment:
* Same as: C19317

Cross-references:
* CAS: 57-06-7
* PubChem: 17396976
* PDB-CCD: UL9[PDBj]
* LigandBox: D02818
* NIKKAJI: J1.165G
